The Voltage-induced Pore (ViP) Family (TC 1.O.1)

Transporter Classification Database family. Class 1: Channels/Pores; subclass 1.O: .

The Voltage-induced Pore (ViP) Family Formation of transient pores and the movement of anions and cations across lipid membranes have been studied by Kandasamy and Larson 2006 who performed systematic atomistic molecular dynamics simulations of palmitoyl-oleoyl-phosphatidylcholine (POPC) lipids. A double bilayer setup was employed, and different transmembrane potentials were generated by varying the anion (Cl-) and cation (Na+) concentrations in the two water compartments. A transmembrane potential of approximately 350 mV was thereby generated per bilayer for a unit charge imbalance. For transmembrane potential differences of up to approximately 1.4 V, the bilayers were stable over the time scale of the simulations (10-50 ns). At larger imposed potential differences, one of the two bilayers breaks down through formation of a water pore, leading to both anion and cation translocations through the pore. The anions typically have a short residence time inside the pore, while the cations show a wider range of residence times depending on whether they bind to a lipid molecule or not. Over the time scale of the simulations, Kandasamy and Larson 2006 did not observe the discharge of the entire potential difference, nor did they observe pore closure, although the size of the pore decreased as more ions translocated. They also observed a rare lipid flip-flop, in which a lipid molecules translocated from one bilayer leaflet to the opposite leaflet via the water pore.